Organism: Pan troglodytes
EC: 4.1.2.13
Specific function: Plays a key role in glycolysis and gluconeogenesis. In addition, may also function as scaffolding protein (By similarity).
Domains: Glycolytic (PF00274)

Reactions:
Dihydroxyacetone phosphate + D-Erythrose 4-phosphate = Sedoheptulose 1,7-bisphosphate (experimental data; R01829)
Dihydroxyacetone phosphate + Glyceraldehyde 3-phosphate = Fructose 1,6-bisphosphate (experimental data; R01068)
reaction R01068 (experimental data)
reaction R01070 (experimental data)
reaction R01829 (experimental data)
reaction R02568 (experimental data)

Pathways:
Biosynthesis of amino acids (map01230); Carbon metabolism (map01200); Fructose and mannose metabolism (map00051); glycolysis; Glycolysis / Gluconeogenesis (map00010); HIF-1 signaling pathway (map04066); Pentose phosphate pathway (map00030)

Gene Ontology:
Biological process: fructose 1,6-bisphosphate metabolic process; glycolysis; protein homotetramerization
Cellular component: cytosol; I band; M band
Molecular function: fructose-bisphosphate aldolase activity

References:
PMID 17574350

Protein: Fructose-bisphosphate aldolase A (gene ALDOA, UniProt A5A6I5, HMDBP13214); also called Muscle-type aldolase